One subsystem of OptFlux repository model iMH805_775, a genome-scale metabolic model of Saccharomyces cerevisiae: 44 reactions.

reaction | equation | compartment | EC | gene rule | PMID
3-(4-hydroxyphenyl)pyruvate peroxisomal transport via proton symport | 3-(4-Hydroxyphenyl)pyruvate [cytoplasm] + H+ [cytoplasm] <=> 3-(4-Hydroxyphenyl)pyruvate [peroxisome] + H+ [peroxisome] | several | - | - | -
4-hydroxy-2-oxoglutarate peroxisomal transport via diffusion | 4-Hydroxy-2-oxoglutarate [cytoplasm] <=> 4-Hydroxy-2-oxoglutarate [peroxisome] | several | - | - | -
acetylcarnitine transport out of peroxisome | O-Acetylcarnitine [peroxisome] <=> O-Acetylcarnitine [cytoplasm] | several | - | - | -
carnitine-acetylcarnitine carrier, peroxisomal | L-Carnitine [cytoplasm] + O-Acetylcarnitine [peroxisome] <=> O-Acetylcarnitine [cytoplasm] + L-Carnitine [peroxisome] | several | - | - | -
carnitine transport into peroxsiome | L-Carnitine [cytoplasm] <=> L-Carnitine [peroxisome] | several | - | - | -
acetate transport, peroxisomal | Acetate [cytoplasm] <=> Acetate [peroxisome] | several | - | - | -
AKG transporter, peroxisome | 2-Oxoglutarate [cytoplasm] <=> 2-Oxoglutarate [peroxisome] | several | - | - | -
aspartate-glutamate peroxisomal shuttle | L-Aspartate [cytoplasm] + L-Glutamate [peroxisome] <=> L-Glutamate [cytoplasm] + L-Aspartate [peroxisome] | several | - | - | -
AMP/ATP transporter, peroxisomal | ATP [cytoplasm] + AMP [peroxisome] + H+ [peroxisome] <=> AMP [cytoplasm] + H+ [cytoplasm] + ATP [peroxisome] | several | - | - | -
ADP/ATP transporter, peroxisomal | ATP [cytoplasm] + ADP [peroxisome] + H+ [peroxisome] <=> ADP [cytoplasm] + H+ [cytoplasm] + ATP [peroxisome] | several | - | - | -
CO2 peroxisomal transport | CO2 [cytoplasm] <=> CO2 [peroxisome] | several | - | - | -
cystathione peroxisomal transport | L-Cystathionine [cytoplasm] <=> L-Cystathionine [peroxisome] | several | - | - | -
L-erythro-4-hydroxyglutamate peroxisomal transport via diffusion | L-erythro-4-Hydroxyglutamate [cytoplasm] <=> L-erythro-4-Hydroxyglutamate [peroxisome] | several | - | - | -
fatty acid peroxisomal transport | Decanoate (n-C10:0) [cytoplasm] <=> Decanoate (n-C10:0) [peroxisome] | several | - | - | -
fatty acid peroxisomal transport | Dodecanoate (n-C12:0) [cytoplasm] <=> Dodecanoate (n-C12:0) [peroxisome] | several | - | - | -
fatty acid peroxisomal transport via ABC system | Tetradecanoyl-CoA (n-C14:0CoA) [cytoplasm] + ATP [peroxisome] + H2O [peroxisome] <=> ADP [peroxisome] + H+ [peroxisome] + Phosphate [peroxisome] + Tetradecanoyl-CoA (n-C14:0CoA) [peroxisome] | several | - | - | -
fatty acid peroxisomal transport | tetradecanoate (n-C14:0) [cytoplasm] <=> tetradecanoate (n-C14:0) [peroxisome] | several | - | - | -
fatty acid peroxisomal transport via ABC system | Tetradecenoyl-CoA (n-C14:1CoA) [cytoplasm] + ATP [peroxisome] + H2O [peroxisome] <=> ADP [peroxisome] + H+ [peroxisome] + Phosphate [peroxisome] + Tetradecenoyl-CoA (n-C14:1CoA) [peroxisome] | several | - | - | -
fatty acid peroxisomal transport | tetradecenoate (n-C14:1) [cytoplasm] <=> tetradecenoate (n-C14:1) [peroxisome] | several | - | - | -
fatty acyl-CoA peroxisomal transport via ABC system | Palmitoyl-CoA (n-C16:0CoA) [cytoplasm] + ATP [peroxisome] + H2O [peroxisome] <=> ADP [peroxisome] + H+ [peroxisome] + Phosphate [peroxisome] + Palmitoyl-CoA (n-C16:0CoA) [peroxisome] | several | - | - | -
fatty acid peroxisomal transport | Hexadecanoate (n-C16:0) [cytoplasm] <=> Hexadecanoate (n-C16:0) [peroxisome] | several | - | - | -
fatty acyl-CoA peroxisomal transport via ABC system | Hexadecenoyl-CoA (n-C16:1CoA) [cytoplasm] + ATP [peroxisome] + H2O [peroxisome] <=> ADP [peroxisome] + H+ [peroxisome] + Hexadecenoyl-CoA (n-C16:1CoA) [peroxisome] + Phosphate [peroxisome] | several | - | - | -
fatty acid peroxisomal transport | Hexadecenoate (n-C16:1) [cytoplasm] <=> Hexadecenoate (n-C16:1) [peroxisome] | several | - | - | -
fatty acyl-CoA transport via ABC system | Stearoyl-CoA (n-C18:0CoA) [cytoplasm] + ATP [peroxisome] + H2O [peroxisome] <=> ADP [peroxisome] + H+ [peroxisome] + Phosphate [peroxisome] + Stearoyl-CoA (n-C18:0CoA) [peroxisome] | several | - | - | -
fatty acyl-CoA peroxisomal transport via ABC system | Octadecenoyl-CoA (n-C18:1CoA) [cytoplasm] + ATP [peroxisome] + H2O [peroxisome] <=> ADP [peroxisome] + H+ [peroxisome] + Octadecenoyl-CoA (n-C18:1CoA) [peroxisome] + Phosphate [peroxisome] | several | - | - | -
fatty acyl-CoA peroxisomal transport via ABC system | Octadecynoyl-CoA (n-C18:2CoA) [cytoplasm] + ATP [peroxisome] + H2O [peroxisome] <=> ADP [peroxisome] + H+ [peroxisome] + Octadecynoyl-CoA (n-C18:2CoA) [peroxisome] + Phosphate [peroxisome] | several | - | - | -
fatty acid peroxisomal transport | tetracosanoate (n-C24:0) [cytoplasm] <=> tetracosanoate (n-C24:0) [peroxisome] | several | - | - | -
fatty acid peroxisomal transport | hexacosanoate (n-C26:0) [cytoplasm] <=> hexacosanoate (n-C26:0) [peroxisome] | several | - | - | -
fatty acid peroxisomal transport | octanoate (n-C8:0) [cytoplasm] <=> octanoate (n-C8:0) [peroxisome] | several | - | - | -
glyoxylate transport, peroxisomal | Glyoxylate [cytoplasm] <=> Glyoxylate [peroxisome] | several | - | - | -
H2O transport, peroxisomal | H2O [cytoplasm] <=> H2O [peroxisome] | several | - | - | -
Homocysteine peroxisomal transport via proton symport | H+ [cytoplasm] + L-Homocysteine [cytoplasm] <=> H+ [peroxisome] + L-Homocysteine [peroxisome] | several | - | - | -
fatty acid intracellular transport | Hexacosanoyl-CoA (n-C26:0CoA) [cytoplasm] <=> Hexacosanoyl-CoA (n-C26:0CoA) [peroxisome] | several | - | - | -
ammonia peroxisomal transport | Ammonium [cytoplasm] <=> Ammonium [peroxisome] | several | - | - | -
NMN peroxisomal transport via proton symport | H+ [cytoplasm] + NMN [cytoplasm] <=> H+ [peroxisome] + NMN [peroxisome] | several | - | - | -
phosphate peroxisomal transport via proton symport | H+ [cytoplasm] + Phosphate [cytoplasm] <=> H+ [peroxisome] + Phosphate [peroxisome] | several | - | - | -
pyruvate peroxisomal transport via proton symport | H+ [cytoplasm] + Pyruvate [cytoplasm] <=> H+ [peroxisome] + Pyruvate [peroxisome] | several | - | - | -
oxidized thioredoxin peroxisomal transport via diffusion | Oxidized thioredoxin [cytoplasm] <=> Oxidized thioredoxin [peroxisome] | several | - | - | -
reduced thioredoxin peroxisomal transport via diffusion | Reduced thioredoxin [cytoplasm] <=> Reduced thioredoxin [peroxisome] | several | - | - | -
fatty acid intracellular transport | tetracosanoyl-CoA (n-C24:0CoA) [cytoplasm] <=> tetracosanoyl-CoA (n-C24:0CoA) [peroxisome] | several | - | - | -
tyrosine peroxisomal transport via proton symport | H+ [cytoplasm] + L-Tyrosine [cytoplasm] <=> H+ [peroxisome] + L-Tyrosine [peroxisome] | several | - | - | -
citrate/malate antiport into peroxisome | L-Malate [cytoplasm] + Citrate [peroxisome] <=> Citrate [cytoplasm] + L-Malate [peroxisome] | several | - | - | -
malate/oxaloacetate shuttle | Oxaloacetate [cytoplasm] + L-Malate [peroxisome] <=> L-Malate [cytoplasm] + Oxaloacetate [peroxisome] | several | - | - | -
citrate/isocitrate antiport into peroxisome | Citrate [cytoplasm] + Isocitrate [peroxisome] <=> Isocitrate [cytoplasm] + Citrate [peroxisome] | several | - | - | -

Subsystem: Transport, Peroxisomal